2,2'-(1,4-Piperazinediyl)diethanesulfonic acid (cpd30688) in ModelSEED biochemistry

formula C8H18N2O6S2, charge 0, mass 302.0

Synonyms: 1,4-Piperazinediethanesulfonic acid; PIPES; Piperazine-1,4-bis(2-ethanesulfonic acid)

Formed in:
- 2,2'-(1,4-Piperazinediyl)diethanesulfonic acid [inside] <=> 2,2'-(1,4-Piperazinediyl)diethanesulfonic acid [outside] (rxn39183)